A pathway in Bos taurus.

Steps of the pathway (the order is not curated; it follows the arrows of the diagram):
1. Ligand -> NFE2L2:KEAP1 complex
2. NFE2L2:KEAP1 complex -> Degradation
3. NFE2L2:KEAP1 complex -> NFE2L2:Ligand complex + KEAP1 [nucleus]
4. NFE2L2:Ligand complex -> ARE (RXRA:Ligand:NFE2L2 complex)
5. NFE2L2 [nucleus] is linked to Genes [nucleus]
6. ARE [nucleus] is linked to Genes [nucleus]

Also drawn, without a connecting line: (GSTA2, UGT1A4, MGST3, GSTT1, UGT1A7, UGT1A6, UGT1A9, GSTP1, UGT1A1, GSTA4, UGT2B7, MGST2, UGT1A3, GSTM5, GSTM1, GSTM2, GSTM3); (CES3, ADH7, CBR1, ALDH3A1, CYP2A6 (CYP2A13), CBR3, CES5A, PTGR1, NQO1, CES1, CES4A, CES2, CYP4A11); (HGF, FGF13, EPHA3, TGFB1, TGFB2, TGFA, GGFBPP5 (NRG1), EGR1, EPHA2, HBEGF, TGFBR2, PDGFB, AGER); (SLC2A1, SLC2A11, SLC2A13, ABCC2, ABCC4, SLC2A9, SLC2A7, SLC2A3, ABCC3, SLC2A10, SLC2A12, ABCC5, SLC2A5, SLC2A4, SLC2A2, SLC2A6, SLC2A8, SLC5A2, SGLT1 (SLC5A1), SLC5A4, SLC5A10, SLC5A9, SLC5A6, SLC5A11, SLC5A12, SLC5A3, SLC5A7, SMCT1 (SLC5A8), SLC5A5, SLC6A2, SLC6A1, SLC6A4, SLC6A11, SLC6A9 (LOC515755), SLC6A6, SLC6A13, SLC6A14, SLC6A3, SLC6A7, SLC6A8, SLC6A5, SLC6A16, SLC6A15, SLC6A18, SLC6A20, SLC6A17, SLC6A19, SLC39A2, SLC39A1, SLC39A4, SLC39A10, SLC39A9, SLC39A6, SLC39A11, SLC39A12, SLC39A3, SLC39A7, SLC39A8, SLC39A5, SLC39A13, SLC39A14); (ME1, HSP90AB1, PGD, G6PD, HSP90AA1, DNAJB1, SERPINA1, SQSTM1, HMOX1, HSPA1A); (PPARD, MAFF, MAFG, NFE2L2); (PRDX1, GPX2, BLVRB, GCLC, SLC7A11, TXN, ECSOD (SOD3), GPX3, GSR, SRXN1, TXNRD1, PRDX6, GGT1, GCLM, FTL, FTH1, TXNRD3)

Gene products (133): SLC2A1, CES3, ME1, PRDX1, GSTA2, SLC2A11, GPX2, HGF, UGT1A4, FGF13, BLVRB, GCLC, MGST3, SLC7A11, NFE2L2, SLC2A13, ABCC2, TXN, ABCC4, SOD3, SLC2A9, GPX3, ADH7, EPHA3, GSR, HSP90AB1, GSTT1, SLC2A3, SRXN1, PGD, CBR1, ALDH3A1, CYP2A13, PPARD, CBR3, TGFB1, G6PD, UGT1A6, TXNRD1, TGFB2, ABCC3, GSTP1, CES5A, PTGR1, UGT1A1, PRDX6, HSP90AA1, GGT1, GSTA4, NQO1, DNAJB1, CES1, CES4A, TGFA, UGT2B7, SLC2A10, SLC2A12, GCLM, ABCC5, MAFF, NRG1, SLC2A5, MGST2, SERPINA1, SQSTM1, EGR1, CES2, SLC2A4, SLC2A2, UGT1A3, SLC2A6, SLC2A8, FTL, EPHA2, HMOX1, MAFG, HBEGF, HSPA1A, KEAP1, FTH1, TGFBR2, PDGFB, AGER, TXNRD3, CYP4A11, RXRA, GSTM2, GSTM3, GSTM1, SLC5A2, SLC5A1, SLC5A4, SLC5A10, SLC5A9, SLC5A6, SLC5A11, SLC5A12, SLC5A3, SLC5A7, SLC5A8, SLC5A5, SLC6A2, SLC6A1, SLC6A4, SLC6A11, LOC515755, SLC6A6, SLC6A13, SLC6A14, SLC6A3, SLC6A7, SLC6A8, SLC6A5, SLC6A16, SLC6A15, SLC6A18, SLC6A20, SLC6A17, SLC6A19, SLC39A2, SLC39A1, SLC39A4, SLC39A10, SLC39A9, SLC39A6, SLC39A11, SLC39A12, SLC39A3, SLC39A7, SLC39A8, SLC39A5, SLC39A13, SLC39A14

Small molecules: Ligand

This is the pathway: NRF2 pathway
Organism: Bos taurus. WikiPathways WP3190.
This pathway was inferred from Homo sapiens pathway WP2884 with a 89.0% conversion rate.
Classified as: regulatory pathway

NRF2 is part of a group of transcription factors called nuclear receptors. It is activated under oxidative stress conditions and subsequently activates several antioxidative genes and proteins.

Diagram labels: NRF2 target genes; Phase 1 proteins; Phase 2 proteins; Antioxidant proteins; Transcription Factors; Transport; Growth factor and receptors; Other
Literature for components:
- GPX2: PMID 15923610
- UGT1A4: PMID 21420387
- UGT1A7: PMID 21420387
- UGT1A6: PMID 21420387
- UGT1A9: PMID 21420387
- UGT1A1: PMID 21420387
- NQO1: PMID 21189866
- UGT2B7: PMID 21420387
- UGT1A3: PMID 21420387
References:
- Fijten RR et al. (2013) Pathways for ligand activated nuclear receptors to unravel the genomic responses induced by hepatotoxicants. Curr Drug Metab. PMID 24261707
- Hayes JD et al. (2009) NRF2 and KEAP1 mutations: permanent activation of an adaptive response in cancer. Trends Biochem Sci. PMID 19321346
- Banning A et al. (2005) The GI-GPx gene is a target for Nrf2. Mol Cell Biol. PMID 15923610
- Bock KW (2011) From differential induction of UDP-glucuronosyltransferases in rat liver to characterization of responsible ligand-activated transcription factors, and their multilevel crosstalk in humans. Biochem Pharmacol. PMID 21420387
- Mأƒئ’أ†’أƒâ€ڑأ‚آ¼ller M et al. (2010) Nrf2 target genes are induced under marginal selenium-deficiency. Genes Nutr. PMID 21189866